HSPA9 (heat shock protein family A (Hsp70) member 9)
Homo sapiens, PhosphoSitePlus regulatory sites

Protein type: Chaperone; Heat shock protein; Nucleolus
UniProt: P38646

Modified sites with a known effect (2):
- T62 phosphorylation: VVGIDLGtTNSCVAV | domain HSP70 | function: protein stabilization | note: ; phosphorylation of this site stabilizes HSPA9B, activates TTK and promotes centrosome re-duplication | PMID 17573779
- S65 phosphorylation: IDLGTTNsCVAVMEG | domain HSP70 | function: protein stabilization | note: ; phosphorylation of this site stabilizes HSPA9B, activates TTK and promotes centrosome re-duplication | PMID 17573779
